Left side:
- (R)-4'-phospho-S-sulfopantetheine [(R)-4'-phospho-S-sulfopantetheine(3−)]: CHEBI:177302; formula C11H20N2O10PS2, charge -3; SMILES CC(C)(COP(=O)([O-])[O-])[C@@H](O)C(=O)NCCC(=O)NCCSS(=O)(=O)[O-]
- H2O [water]: CHEBI:15377; formula H2O, charge 0; SMILES O
Right side:
- (R)-S-sulfopantetheine [(R)-S-sulfopantetheine(1−)]: CHEBI:177303; formula C11H21N2O7S2, charge -1; SMILES CC(C)(CO)[C@@H](O)C(=O)NCCC(=O)NCCSS(=O)(=O)[O-]
- phosphate [hydrogenphosphate]: CHEBI:43474; formula HO4P, charge -2; SMILES O=P([O-])([O-])O
Reaction SMILES (left to right): CC(C)(COP(=O)([O-])[O-])[C@@H](O)C(=O)NCCC(=O)NCCSS(=O)(=O)[O-].[H]O[H]>>CC(C)(CO)[C@@H](O)C(=O)NCCC(=O)NCCSS(=O)(=O)[O-].O=P([O-])([O-])O
Status: approved, chemically balanced.

Enzymes curated in Swiss-Prot (5 proteins, 5 organisms):
- Homo sapiens (Human): PANK4, 4'-phosphopantetheine phosphatase (Q9NVE7; physiological direction left-to-right; experimental; PMID:27322068)
- Macaca fascicularis (Crab-eating macaque) (Cynomolgus monkey): PANK4, 4'-phosphopantetheine phosphatase (Q4R4U1; physiological direction left-to-right; by similarity)
- Mus musculus (Mouse): Pank4, 4'-phosphopantetheine phosphatase (Q80YV4; physiological direction left-to-right; by similarity)
- Pongo abelii (Sumatran orangutan) (Pongo pygmaeus abelii): PANK4, 4'-phosphopantetheine phosphatase (Q5R5F8; physiological direction left-to-right; by similarity)
- Rattus norvegicus (Rat): Pank4, 4'-phosphopantetheine phosphatase (Q923S8; physiological direction left-to-right; by similarity)

Literature: PMID:27322068

These participants make up RHEA:68340: (R)-4'-phospho-S-sulfopantetheine + H2O = (R)-S-sulfopantetheine + phosphate
